Sch 47554 biosynthetic gene cluster (DoBISCUIT) (part 2 of 3)

Organism: Streptomyces sp. SCC 2136; strain SCC-2136

- schS8 (Sch475_00290, AJ628018 42039-41434, -): putative NDP-hexose epimerase. L-amicetose L-aculose; 2.3 modification addition of sugar moiety; EC 5.1.3.-
  PMID 17085966: Angucyclines Sch 47554 and Sch 47555 from Streptomyces sp. SCC-2136: cloning, sequencing, and characterization. (Mol Cells. , 2006) Curator's comment: angucyclines Sch 47554 and Sch 47555の生合成に関連したentire gene clusterの クローニング、シークエンス、配列解析からの特徴づけ。 SchS8(196aa): NDP-hexose 3,5-epimerase L-rhodinose生合成に関連したUrdZ1(NDP-glucose 3,5-epimerase)に似ている。 Related Reference ACC Q331R1 PmId PMID 15049360: Cloning, expression, and biological function of a dTDP-deoxyglucose epimerase (gerF) gene from Streptomyces sp. GERI-155. (Biotechnol Lett. , 2004) PMID 17053005: Biosynthesis of dTDP-6-deoxy-beta-D-allose, biochemical characterization of dTDP-4-keto-6-deoxyglucose reductase (GerKI) from Streptomyces sp. KCTC 0041BP. (Glycobiology. , 2007) Curator's comment: Blast 56th, id42%, 1e-37 Streptomyces sp. KCTC 0041BP_gerF NDP-hexose-3-epimerase --- [PMID: 15049360](2004) Streptomyces sp. GERI-155 = Streptomyces sp. KCTC 0041BP dTDP-deoxyglucose epimerase geneをコードすると思われるgerFをE.coliで発現、精製、機能確認。 精製された酵素はdTDP-4-keto-6-deoxyglucoseからmaltolを産生し、よって発現されたタンパクがdTDP-4-keto-6-deoxyglucoseのC-3 and C-5 or C-3の異性化を触媒するdTDP-deoxyglucose epimeraseであることが確認された。 --- [PMID: 17053005](2007) gerK1をクローニング、E.coliで過剰発現、機能確認。 GerK1はC-3でaxialなOH基を持つときのみ、dTDP-4-keto-6-deoxy-D-alloseの4-keto基で特異的な還元効果を示す。 GerFの存在下で、GerK1はdTDP-4-keto-6-deoxyglucose → dTDP-6-deoxy-beta-D-alloseへの変換を触媒した。 このdTDP-6-deoxy-D-alloseの分離成功は、GerFがmycinose生合成経路において3,5-epimeraseではなく、3-epimeraseとして機能することを確認するのに十分な証拠を供給する。 ACC Q9S0P2 NITE Aver_
- schS9 (Sch475_00300, AJ628018 43258-42086, -): putative glycosyltransferase. 2.3 modification addition of sugar moiety
  PMID 17085966: Angucyclines Sch 47554 and Sch 47555 from Streptomyces sp. SCC-2136: cloning, sequencing, and characterization. (Mol Cells. , 2006) Curator's comment: angucyclines Sch 47554 and Sch 47555の生合成に関連したentire gene clusterの クローニング、シークエンス、配列解析からの特徴づけ。 SchS9(390aa): O-glycosyltransferase UrdGT1b/cに似ていることから、Sch47555におけるC-9でのD-(←L-の間違いと思われる)amicetosyl transferを担う候補であるが、SchS9 and SchS10の割り当てはさらなる実験での検証を必要とする。glycosylateの順番も解明されていない。 Related Reference ACC Q9RP99 NITE Urd_00060 PmId PMID 10662691: Function of glycosyltransferase genes involved in urdamycin A biosynthesis. (Chem Biol. , 2000) PMID 11094336: The NDP-sugar co-substrate concentration and the enzyme expression level influence the substrate specificity of glycosyltransferases: cloning and characterization of deoxysugar biosynthetic genes of the urdamycin biosynthetic gene cluster. (Chem Biol. , 2000) PMID 11410375: Two sequence elements of glycosyltransferases involved in urdamycin biosynthesis are responsible for substrate specificity and enzymatic activity. (Chem Biol. , 2001) Curator's comment: Blast 2nd, id59%, 1e-116 Streptomyces fradiae_urdGT1c Glycosyl transferase [Urd_00060]L-rhodinose glycosyltransferase --- [PMID: 10662691](2000) [PMID: 11094336](2000) urdamycin clusterに含まれるglycosyltransferase候補genes=urdGT1a, urdGT1b, urdGT1cについて、mutant作成、相補実験における蓄積産物解析を行い、各機能割り当てが確定されている。 UrdGT1cは、urdamycin A生合成においてC-9での3糖側鎖2番目にあるL-rhodinoseの付着を担うO-glycosyltransferaseである。 3糖側鎖3番目にL-rhodinoseを持つurdamycin O, urdamycin Nの形
- schS10 (Sch475_00310, AJ628018 44590-43298, -): putative glycosyltransferase. 2.3 modification addition of sugar moiety
  PMID 17085966: Angucyclines Sch 47554 and Sch 47555 from Streptomyces sp. SCC-2136: cloning, sequencing, and characterization. (Mol Cells. , 2006) Curator's comment: angucyclines Sch 47554 and Sch 47555の生合成に関連したentire gene clusterの クローニング、シークエンス、配列解析からの特徴づけ。 SchS10(430aa): O-glycosyltransferase UrdGT1aに似ていることから、Sch 47554 and Sch 47555においてC-3 and C-9両方にL-aclosylを移動するかもしれないが、SchS9 and SchS10の割り当てはさらなる実験での検証を必要とする。glycosylateの順番も解明されていない。 Related Reference ACC C4NYK9 PmId Curator's comment: Blast 2nd, id54%, 1e-113 Micromonospora sp. Tu 6368_saqGT2 SaqGT2 abstract Micromonospora sp. Tu6368で産生されるsaquayamycin Z and galtamycin Bは同じ生合成gene clusterに由来する。不活化実験により5つあるglycosyltransferasesの機能を解明したとのこと。 ACC Q9RPA2 NITE Urd_00030 PmId PMID 10662691: Function of glycosyltransferase genes involved in urdamycin A biosynthesis. (Chem Biol. , 2000) PMID 11094336: The NDP-sugar co-substrate concentration and the enzyme expression level influence the substrate specificity of glycosyltransferases: cloning and characterization of deoxysugar biosynthetic genes of the urdamycin biosynthetic gene cluster. (Chem Biol. , 2000) Curator's comment: Blast 6th id49%, 1e-101 Streptomyces fradiae_urdGT1a Glycosyl transferase [Urd_00030]L-rhodinose glycosyltransferase -- [PMID: 10662691](2000) [PMID: 11094336](2000) urdamycin clusterに含まれるglycosyltransferase候補genes=urdGT1a, urdGT1b, urdGT1cについて、mutant作成、相補実験における蓄積産物解析を行い、各機能割り当てが確定されている。 UrdGT1aは、urdamycin A生合成においてC-12bのhydroxy基にL-rhodinoseを付着するO-glycosyltransfe
- schA20 (Sch475_00320, AJ628018 45846-44623, -): putative major facilitator superfamily transporter. 4.3 transport
  PMID 17085966: Angucyclines Sch 47554 and Sch 47555 from Streptomyces sp. SCC-2136: cloning, sequencing, and characterization. (Mol Cells. , 2006) Curator's comment: angucyclines Sch 47554 and Sch 47555の生合成に関連したentire gene clusterの クローニング、シークエンス、配列解析からの特徴づけ。 SchA20(407aa): Transporter UrdJ2に似ており、urd clusterでと同じ位置にある。 SchA20は産物を体外に排出することで自己抵抗性を与えるかもしれない。 Family/Domain FD IPR011701 Curator's comment: [IPR011701] Major facilitator superfamily (Family)
- schP3 (Sch475_00330, AJ628018 47966-45969, -): putative 2,3-dehydratase/putative C-6 ketoreductase. 3.4 other modification
  PMID 17085966: Angucyclines Sch 47554 and Sch 47555 from Streptomyces sp. SCC-2136: cloning, sequencing, and characterization. (Mol Cells. , 2006) Curator's comment: angucyclines Sch 47554 and Sch 47555の生合成に関連したentire gene clusterの クローニング、シークエンス、配列解析からの特徴づけ。 SchP3(607aa): Oxygenase-reductase UrdMに似ているので同様にC-12b hydroxylateを担いそうだと述べられている。 Related Reference ACC Q9RPB0 NITE Urd_00170 PmId PMID 10658661: Two new tailoring enzymes, a glycosyltransferase and an oxygenase, involved in biosynthesis of the angucycline antibiotic urdamycin A in Streptomyces fradiae Tu2717. (Microbiology. , 2000) PMID 12512084: Urdamycin L: a novel metabolic shunt product that provides evidence for the role of the urdM gene in the urdamycin A biosynthetic pathway of Streptomyces fradiae TU 2717. (Chembiochem. , 2003) PMID 22633416: Tailoring enzymes involved in the biosynthesis of angucyclines contain latent context-dependent catalytic activities. (Chem Biol. , 2012) Curator's comment: Blast 2nd, id66%, 0.0 Streptomyces fradiae_urdM Oxygenase-reductase -- [PMID: 10658661](2000) UrdMは、N末でoxygenasesに、C末でreductasesにとても似ている。 異なる触媒活性をを持つかもしれない2つの部分からなる70.5kDaのひとつのタンパクを発現する(発現確認あり)。 urdM deletion mutantは優勢にrabelomycinを蓄積したことから、UrdMはurdamycin Aのposition 12bでの酸素添加に関与することが示される。 --- [PMID: 12512084](2003) urdM(-) mutantでの2つめの産物であるurdamycin Lの分離、構造解明。 主に蓄積するrabelomycinとの違いは、ring Aでの7員環lanctone環形成。 これら産物の構造、18O-label実験、配列解析などから、 UrdMが12b-hydroxylationを触媒すると結論付けている。 N末のoxygenase domainによりBaeyer-Villiger oxygenationで
- schP4 (Sch475_00340, AJ628018 48908-47970, -): putative cyclase/dehydratase. 1st ring; 3.4 other modification
  PMID 17085966: Angucyclines Sch 47554 and Sch 47555 from Streptomyces sp. SCC-2136: cloning, sequencing, and characterization. (Mol Cells. , 2006) Curator's comment: angucyclines Sch 47554 and Sch 47555の生合成に関連したentire gene clusterの クローニング、シークエンス、配列解析からの特徴づけ。 SchP4(312aa): Aromatase schP4-schP5のC末をtsrで置換して不活化したplasmidをStreptomyces sp. SCC-2136に移入。 このmutantがSch47554もSch47555も産生していないことを確認。 Related Reference ACC Q54221 NITE Griseu_00050 PmId PMID 8169211: Cloning, sequencing, and analysis of the griseusin polyketide synthase gene cluster from Streptomyces griseus. (J Bacteriol. , 1994) PMID 9195917: Domain analysis of the molecular recognition features of aromatic polyketide synthase subunits. (J Biol Chem. , 1997) PMID 10467128: Heterologous expression, purification, reconstitution and kinetic analysis of an extended type II polyketide synthase. (Chem Biol. , 1999) Curator's comment: Blast 8th, id70%, 1e-122 Streptomyces griseus Putative cyclase/dehydrase --- [PMID: 8169211](1994) griseusin PKS gene clusterの報告。 ORF4 for a cyclase-dehydrase actVII領域との比較によりcyclaseと推定される。 act PKS genesに対応しているORF1-ORF4までの5ORFsを2回組み換えしてermEにすると、griseucinA, Bを産生しない。 -- [PMID: 9195917](1997) TcmN-N末monodomain ARO/CYCとdidomain ARO/CYCsとの組み合わせで産物解析。 monodomain ARO/CYCsは配列はとても似ているのに、didomain ARO/CYCsのN末domainの代わりをできない。 didomain actinorhodin or griseusin ARO/CYCは、N末domainもC末domainも、それぞれ単独発現ではaromatase活性がない。 gris ARO/CYCのC末domainはaromtase活性がない状況で発現されたときtetracenomycin (tcm) minimal PKSの鎖長特異性を変調し、予想された20C産物に加
- schP5 (Sch475_00350, AJ628018 49735-48935, -): putative polyketide C-9 ketoreductase. 3.3 modification reduction
  PMID 17085966: Angucyclines Sch 47554 and Sch 47555 from Streptomyces sp. SCC-2136: cloning, sequencing, and characterization. (Mol Cells. , 2006) Curator's comment: angucyclines Sch 47554 and Sch 47555の生合成に関連したentire gene clusterの クローニング、シークエンス、配列解析からの特徴づけ。 SchP5(266aa): Ketoreductase schP4-schP5のC末をtsrで置換して不活化したplasmidをStreptomyces sp. SCC-2136に移入。 このmutantがSch47554もSch47555も産生していないことを確認。 Related Reference ACC Q56166 NITE Jado_00110 PmId PMID 7881555: Cloning and characterization of polyketide synthase genes for jadomycin B biosynthesis in Streptomyces venezuelae ISP5230. (Microbiology. , 1994) PMID 9224566: Iterative type II polyketide synthases, cyclases and ketoreductases exhibit context-dependent behavior in the biosynthesis of linear and angular decapolyketides. (Chem Biol. , 1997) Curator's comment: Blast 4th, id82%, 1e-117 Streptomyces venezuelae_ORF5(jadE) Ketoreductase -- [PMID: 7881555](1994) ORF5(=jadEに相当)は配列解析からketoreductaseであると提唱されている。 ORF2-ORF4領域(ORF5も含まれる)を含んだplasmidの染色体DNAへの組み込みは、jadomycin B産生を激しく抑制したが、成長や胞子色素沈着には影響なし。 -- [PMID: 9224566](1997) minimal PKS + KR + CYCをjadomycin, daunorubicin, tetracenomycinのgenesで構成し、 そのplasmid発現株での産物を解析。 JadEはdecaketideだけでなく、octaketideも還元できる。
- schP6 (Sch475_00360, AJ628018 50037-49768, -): polyketide synthase acyl carrier protein subunit. type II PKS; 1.1 PKS
  domain order (lower case is inactive): ACP
  PMID 17085966: Angucyclines Sch 47554 and Sch 47555 from Streptomyces sp. SCC-2136: cloning, sequencing, and characterization. (Mol Cells. , 2006) Curator's comment: angucyclines Sch 47554 and Sch 47555の生合成に関連したentire gene clusterの クローニング、シークエンス、配列解析からの特徴づけ。 SchP6(89aa): Acyl carrier protein Related Reference ACC Q54219 NITE Griseu_00030 PmId PMID 8169211: Cloning, sequencing, and analysis of the griseusin polyketide synthase gene cluster from Streptomyces griseus. (J Bacteriol. , 1994) PMID 9108302: Post-translational modification of heterologously expressed Streptomyces type II polyketide synthase acyl carrier proteins. (FEBS Lett. , 1997) PMID 9738947: Acylation of Streptomyces type II polyketide synthase acyl carrier proteins. (FEBS Lett. , 1998) Curator's comment: Blast 3rd, id73%, 8e-27 Streptomyces griseus_ORF3 Acyl carrier protein -- [PMID: 8169211](1994) griseusin polyketide synthase gene clusterの報告。 このORF3を含んだ領域の置換で、griseusins A and B産生能力を損失。 ORF3単独の機能は、配列解析から述べられている。 -- [PMID: 9108302](1997) E.coliにおけるactinorhodin (act), oxytetracycline (otc) and griseusin (gris) apo-ACPsのholo型形成に関する調査。 -- [PMID: 9738947](1998) 上記論文の続報。 holo-ACPsによるacylationの調査。
- schP7 (Sch475_00370, AJ628018 51323-50097, -): polyketide synthase chain length factor subunit. type II PKS; 1.1 PKS
  domain order (lower case is inactive): CLF
  PMID 17085966: Angucyclines Sch 47554 and Sch 47555 from Streptomyces sp. SCC-2136: cloning, sequencing, and characterization. (Mol Cells. , 2006) Curator's comment: angucyclines Sch 47554 and Sch 47555の生合成に関連したentire gene clusterの クローニング、シークエンス、配列解析からの特徴づけ。 SchP7(408aa): Chain length factor active CYSはGLUで置換されている。 schP7-schP8は翻訳共役。 Related Reference ACC Q54174 NITE Urd_00130 PmId PMID 7592377: Cloning and characterization of a polyketide synthase gene from Streptomyces fradiae Tu2717, which carries the genes for biosynthesis of the angucycline antibiotic urdamycin A and a gene probably involved in its oxygenation. (J Bacteriol. , 1995) Curator's comment: Blast 3rd, id78%, 1e-177 Streptomyces fradiae_urdB Putative chain length determinant urdEFABCDを含むcosmid purd8をS.lividans TK24へ導入すると、urdamycin抵抗性を獲得。 urdamycin産生株S.fradiae Tu2717染色体から、urdE-C末+urdFABを含むfragment g領域を削除するとurdamycin産生不可。 AA配列解析で、UrdBは芳香族PKS gene clustersのCLFに似ている。 UrdAとUrdBはid36%で似ているが、UrdBはactive site cysteineを持っていない。 TcmK ketoacyl synthase or TcmL chain length factorのどちらかを障害してtetracenomycin C非産生にしたStreptomyces glaucescensのmutantで、urdFABを異種性発現したらどちらのmutantも相補され、tetracenomycin Cを産生できた。
- schP8 (Sch475_00380, AJ628018 52609-51320, -): polyketide synthase beta-ketoacyl synthase subunit. type II PKS; 1.1 PKS
  domain order (lower case is inactive): KS
  PMID 17085966: Angucyclines Sch 47554 and Sch 47555 from Streptomyces sp. SCC-2136: cloning, sequencing, and characterization. (Mol Cells. , 2006) Curator's comment: angucyclines Sch 47554 and Sch 47555の生合成に関連したentire gene clusterの クローニング、シークエンス、配列解析からの特徴づけ。 SchP8(420aa): Ketoacyl synthase schP7-schP8は翻訳共役。 start codonはGTG. Related Reference ACC Q54173 NITE Urd_00120 PmId PMID 7592377: Cloning and characterization of a polyketide synthase gene from Streptomyces fradiae Tu2717, which carries the genes for biosynthesis of the angucycline antibiotic urdamycin A and a gene probably involved in its oxygenation. (J Bacteriol. , 1995) Curator's comment: Blast 2nd, id91%, 0.0 Streptomyces fradiae_urdA Putative ketoacyl synthase urdEFABCDを含むcosmid purd8をS.lividans TK24へ導入すると、urdamycin抵抗性を獲得。 urdamycin産生株S.fradiae Tu2717染色体から、urdE-C末+urdFABを含むfragment g領域を削除するとurdamycin産生不可。 AA配列解析で、UrdAはPKS gene clustersのbeta-ketoacyl synthasesに高い類似性あり。 UrdAとUrdBはid36%で似ているが、UrdBにはないactive site cysteineをUrdAは持っている。 TcmK ketoacyl synthase or TcmL chain length factorのどちらかを障害してtetracenomycin C非産生にしたStreptomyces glaucescensのmutantで、urdFABを異種性発現したらどちらのmutantも相補され、tetracenomycin Cを産生できた。
- schP9 (Sch475_00390, AJ628018 52932-52606, -): putative cyclase. angucycline; 3.4 other modification
  PMID 17085966: Angucyclines Sch 47554 and Sch 47555 from Streptomyces sp. SCC-2136: cloning, sequencing, and characterization. (Mol Cells. , 2006) Curator's comment: angucyclines Sch 47554 and Sch 47555の生合成に関連したentire gene clusterの クローニング、シークエンス、配列解析からの特徴づけ。 SchP9(108aa): Cyclase SchP9はanthracyclinesよりangucyclinesのcyclasesに近い関係にあり。 Related Reference ACC Q9XCV6 NITE Jado_00070 PmId PMID 11520231: Production of aromatic minimal polyketides by the daunorubicin polyketide synthase genes reveals the incompatibility of the heterologous DpsY and JadI cyclases. (J Nat Prod. , 2001) Curator's comment: Blast 3rd, id85%, 4e-48 Streptomyces venezuelae_jadI Jadomycin polyketide synthase cyclase -- [PMIDなし]Functional Characterization of the jadI Gene As a Cyclase Forming Angucyclinones. J. Am. Chem. Soc., 1999; 121, 1786-1794 jad genes + jadI があるときのみangucyclinones(UWM6, rabelomycin)が形成された。 tcm genes + jadI ではできない。 -- [PMID: 11520231](2001) jadomycinと同様に9-keto還元されたpolyketideから合成されるDNRのcyclase DpsYとと比較検討。 tcmI のときと同様の結果。 -- どちらの論文でも提唱経路でJadI に割り当てられているのは、3rd+4th ring形成と、UWM6の4a-dehydrationだが、後の報告で4a-dehydrationはJadHが担うことがわかっている。 ACC Q93LY5 PmId PMID 12654660: Engineering anthracycline biosynthesis toward angucyclines. (Antimicrob Agents Chemother. , 2003) Curator's comment: Blast 16th, id77%, 1e-41 Streptomyces sp. PGA64_pgaF Polyketide cyclase PgaF anthracyclineであるnogalamycinの早期生合成遺伝子を含んだgene cassetteへpgaFを追加すると、angucyclinone代謝産物(rabelomycinとその前駆体UWM6)をもたらす。 aclacinomycin生合成での珍しいpropionate 
- schP10 (Sch475_00400, AJ628018 54474-52990, -): putative C-12/C-12b hydroxylase. 3.1 modification hydroxylation
  PMID 17085966: Angucyclines Sch 47554 and Sch 47555 from Streptomyces sp. SCC-2136: cloning, sequencing, and characterization. (Mol Cells. , 2006) Curator's comment: angucyclines Sch 47554 and Sch 47555の生合成に関連したentire gene clusterの クローニング、シークエンス、配列解析からの特徴づけ。 SchP10(494aa): Oxygenase UrdE, MtmOIVとの配列類似からringBの酸化的開環について述べられている。 Related Reference ACC Q54171 NITE Urd_00100 PmId PMID 7592377: Cloning and characterization of a polyketide synthase gene from Streptomyces fradiae Tu2717, which carries the genes for biosynthesis of the angucycline antibiotic urdamycin A and a gene probably involved in its oxygenation. (J Bacteriol. , 1995) PMID 10658661: Two new tailoring enzymes, a glycosyltransferase and an oxygenase, involved in biosynthesis of the angucycline antibiotic urdamycin A in Streptomyces fradiae Tu2717. (Microbiology. , 2000) PMID 22633416: Tailoring enzymes involved in the biosynthesis of angucyclines contain latent context-dependent catalytic activities. (Chem Biol. , 2012) Curator's comment: Blast 2nd, id86%, 0.0 Streptomyces fradiae_UrdE Putative oxygenase [Urd_00100]C-12/C-12b hydroxylase --- [PMID: 7592377](1995) urdEFABCDを含むcosmid purd8をS.lividans TK24へ導入すると、urdamycin抵抗性を獲得。 TCM産生株S. glaucescens GLA.OでurdEを過剰発現すると、主に6-hydroxy TCM Cを産生。TCM Cとその中間体も少量みられる。 逆に、urdamycin産生株S.fradiae Tu2717へ完全なtcm clusterを導入しても、 6-hydroxy TCM Cの産生が見られることが既に報告されている。 TCM C生合成においては6-hydroxylationを担うことがわかるが、urdamycin生合成においてはC-12bでの酸素付加に関連しそうだが遺伝子破壊実験が必要、と言っている。 --- [PMID: 10658661](2000) ur
- schP11 (Sch475_00410, AJ628018 55580-54705, -): hypothetical protein. 5.4 hypothetical protein
  PMID 17085966: Angucyclines Sch 47554 and Sch 47555 from Streptomyces sp. SCC-2136: cloning, sequencing, and characterization. (Mol Cells. , 2006) Curator's comment: angucyclines Sch 47554 and Sch 47555の生合成に関連したentire gene clusterの クローニング、シークエンス、配列解析からの特徴づけ。 SchP11(291aa): Unknown 機能不明なMed-ORF27に似ている。
- schA21 (Sch475_00420, AJ628018 56477-55722, -): putative TetR family transcriptional regulator. 4.1 transcriptional regulator
  PMID 17085966: Angucyclines Sch 47554 and Sch 47555 from Streptomyces sp. SCC-2136: cloning, sequencing, and characterization. (Mol Cells. , 2006) Curator's comment: angucyclines Sch 47554 and Sch 47555の生合成に関連したentire gene clusterの クローニング、シークエンス、配列解析からの特徴づけ。 SchA21(251aa): TetR-family regulatory protein Related Reference ACC Q9F0Y2 PmId PMID 11050092: A transcriptional regulator of a pristinamycin resistance gene in Streptomyces coelicolor. (J Biol Chem. , 2001) Curator's comment: Blast 141st, id37%, 2e-14 Streptomyces coelicolor Pip pristinamycin-induced transcriptional regulator. 精製してpromoterとのaffinity等確認している。 ACC Q9AJL5 NITE Virg_00370 PmId PMID 11222601: Identification of the varR gene as a transcriptional regulator of virginiamycin S resistance in Streptomyces virginiae. (J Bacteriol. , 2001) Curator's comment: Blast 148th, id34%, 4e-14 Streptomyces virginiae_varR VarR S. virginiaeでのVirginiamycin S(VS)排出に関与する遺伝子の制御を行う。 VS存在依存に発現が上昇。
- schA22 (Sch475_00430, AJ628018 56595-57194, +): putative oxidoreductase. 5.1 general function
  note: schA22
  PMID 17085966: Angucyclines Sch 47554 and Sch 47555 from Streptomyces sp. SCC-2136: cloning, sequencing, and characterization. (Mol Cells. , 2006) Curator's comment: angucyclines Sch 47554 and Sch 47555の生合成に関連したentire gene clusterの クローニング、シークエンス、配列解析からの特徴づけ。 SchA22(199aa): Hypothetical protein 本文コメントなし。 Related Reference ACC Q9ZGB0 NITE Lando_00300 PmId PMID 15812784: Generation of novel landomycins M and O through targeted gene disruption. (Chembiochem. , 2005) PMID 22454092: Elucidation of post-PKS tailoring steps involved in landomycin biosynthesis. (Org Biomol Chem. , 2012) Curator's comment: Blast 31st, id53%, 1e-49 Streptomyces cyanogenus_lanZ4 Reductase homolog LanZ5とtwo-component monooxygenase systemを形成している。 monooxygenase_LanZ5にFMNH2を供給するNADPH-dependent FMN reductase. -- [PMID:15812784](2005) lanGT3, Z2, Z3, GT4, Z4, Z5にpolar effectが起きる株作成。 この株は側鎖に2つの糖を含み、11-OHを欠くlandomycin F産生。 この株をlanZ4 and lanZ5で補完すると11-OHのあるlandomycin D産生。 lanZ4 and lanZ5以外で補完するとlandomycins F, M, O(すべて11-OHなし)産生。 landomycin M and Oは6-OHも欠いているが、これはC-11 OH基欠損によるnegativeな影響の可能性あり。 -- [PMID: 22454092](2012) PKS後仕立て反応に関与するとされるLanM2, E, V, Z4, Z5に関する調査。 lanZ4 and lanZ5はlan clusterで翻訳共役。 LanZ4が還元したcofactorをLanZ5が利用する共依存であると仮定。 S. lividans TK64においてminimal PKSと共にgenesを発現して産物解析。 minimal PKS + lanZ4 + lanZ5 → UWM6(PKSのみと同じ) よってPKSの直後の反応ではない。 各genesをE.coliで発現、精製して活性測定。 FMN and NADPHがLanZ4の自然な基質であることを確認。 LanZ4 and LanZ5は、 tetrangomycin → 11-hydroxytetrangomycin(shunt産物) また、LanZ4 and LanZ5は急速に 11-deoxylandomyci
- schA23 (Sch475_00440, AJ628018 57209-58792, +): putative drug resistance transporter. 4.3 transport
  PMID 17085966: Angucyclines Sch 47554 and Sch 47555 from Streptomyces sp. SCC-2136: cloning, sequencing, and characterization. (Mol Cells. , 2006) Curator's comment: angucyclines Sch 47554 and Sch 47555の生合成に関連したentire gene clusterの クローニング、シークエンス、配列解析からの特徴づけ。 SchA23(527aa): Transporter 多様な薬剤のproton-dependent transportersであると知られるUrdJ/LanJに配列類似あり。 Related Reference ACC Q9ZGB6 NITE Lando_00240 PmId PMID 18537830: Coordination of export and glycosylation of landomycins in Streptomyces cyanogenus S136. (FEMS Microbiol Lett. , 2008) Curator's comment: Blast 50th, id44%, 1e-91 Streptomyces cyanogenus_lanJ LanJ 反対向きの遺伝子ペア TetR-family regulator (lanK) and efflux protein (lanJ)の特徴づけ。 lanJ過剰発現株は外因的に加えたlandomycin A and Dへの抵抗性が増す。 lanK過剰発現株はlandomycins Aへの抵抗性が低い。 よって提唱されている通りLanJはlandomycinsを排出して抵抗性をもたらすefflux proteinであり、 LanKはlanJを支配下に置くrepressorである。 lanJ過剰発現株はlandomycin A and B産生が減り、D(disaccharide)が1.5倍に増えた。 これは未熟な前駆体が排出されてしまうためだと説明されている。
- schA24 (Sch475_00450, AJ628018 58880-59998, +): putative oxidoreductase. 5.1 general function
  PMID 17085966: Angucyclines Sch 47554 and Sch 47555 from Streptomyces sp. SCC-2136: cloning, sequencing, and characterization. (Mol Cells. , 2006) Curator's comment: angucyclines Sch 47554 and Sch 47555の生合成に関連したentire gene clusterの クローニング、シークエンス、配列解析からの特徴づけ。 SchA24(372aa): Oxidoreductase 本文コメントなし。 Related Reference ACC P32382 PmId PMID 8357835: Cloning, sequencing and expression of the gene encoding NADH oxidase from the extreme anaerobic thermophile Thermoanaerobium brockii. (Biochim Biophys Acta. , 1993) Curator's comment: Blast 310th, id33%, 7e-39, entry C末300aaほど余る Thermoanaerobacter brockii NADH oxidase 大腸菌にクローニング(vecter)し、T.brockii自身のPromoterで発現することを確認している。合わせて酵素活性も測定している。 Family/Domain FD IPR001155 Curator's comment: [IPR001155] NADH:flavin oxidoreductase/NADH oxidase, N-terminal (Domain) function; FMN binding, oxidoreductase activity
- schA25 (Sch475_00460, AJ628018 60257-61093, +): putative transcriptional regulator. 4.1 transcriptional regulator
  PMID 17085966: Angucyclines Sch 47554 and Sch 47555 from Streptomyces sp. SCC-2136: cloning, sequencing, and characterization. (Mol Cells. , 2006) Curator's comment: angucyclines Sch 47554 and Sch 47555の生合成に関連したentire gene clusterの クローニング、シークエンス、配列解析からの特徴づけ。 SchA25(283aa): Repressor-response regulator landomycin A pathwayでpositive regulationを担うLanI に似ている。 Related Reference ACC Q66PH7 PmId PMID 12757959: Production of landomycins in Streptomyces globisporus 1912 and S cyanogenus S136 is regulated by genes encoding putative transcriptional activators. (FEMS Microbiol Lett. , 2003) PMID 17786405: Function of lanI in regulation of landomycin A biosynthesis in Streptomyces cyanogenus S136 and cross-complementation studies with Streptomyces antibiotic regulatory proteins encoding genes. (Arch Microbiol. , 2008) Curator's comment: Blast 3rd, id67%, 1e-66 Streptomyces globisporus LndI --- [PMID: 12757959](2003) regulatory genes lanI がlandomycin A (LaA) producer Streptomyces cyanogenus S136から、 lndI がlandomycin E (LaE) producer Streptomyces globisporus 1912から、 クローニングされ、シークエンスされた。 破壊されたlndI geneを持つS. globisporus I2-1の培養は、landomycin Eやその他関連中間体を産生しなかった。lndI or lanI で補完され、landomycin E産生を回復。 よって、LanI and LndI はそれぞれのclustersにおいて構造遺伝子の活性化に関連することが示された。 --- [PMID: 17786405](2008) Streptomyces cyanogenus S136のlanI を不活化。 得られたmutant株はlandomycin Aや知られた中間体を産生しなかった。 RT-PCR解析でいくらかのlan genesの転写の完全な休止が確認され、それにはlanJとlanKが含まれた。 mutant株へのlanI or lndI の導入でlandomycin A産生を回復。 ACC Q56HA6 PmId PMID 16079347: Ch
- schA26 (Sch475_00470, AJ628018 63931-62333, -): putative FAD-dependent oxidoreductase. L-aculose; 2.3 modification addition of sugar moiety
  PMID 17085966: Angucyclines Sch 47554 and Sch 47555 from Streptomyces sp. SCC-2136: cloning, sequencing, and characterization. (Mol Cells. , 2006) Curator's comment: angucyclines Sch 47554 and Sch 47555の生合成に関連したentire gene clusterの クローニング、シークエンス、配列解析からの特徴づけ。 SchA26(532aa): Oxidoreductase 本文コメントなし。 Related Reference ACC Q0PCD7 NITE Acla_00150 PmId PMID 17242508: Structure determination by multiwavelength anomalous diffraction of aclacinomycin oxidoreductase: indications of multidomain pseudomerohedral twinning. (Acta Crystallogr D Biol Crystallogr. , 2007) PMID 17395717: Aclacinomycin oxidoreductase (AknOx) from the biosynthetic pathway of the antibiotic aclacinomycin is an unusual flavoenzyme with a dual active site. (Proc Natl Acad Sci U S A. , 2007) Curator's comment: Blast 2nd, id53%, 1e-147 Streptomyces galilaeus_aknOx Aclacinomycin oxidoreductase [PMID: 17242508](2007) abstract [PMID: 17395717](2007) Aclacinomycin oxidoreductase (AknOx)は、Aclacinomycinグループのpolyketide抗生物質における最後の2steps、末端糖部分rhodinose→L-aculoseへの酸化を触媒する。 3つめの糖が rhodinose (Aclacinomycin N) ↓1st: C-4 hydroxy基からプロトン除去[Tyr-450] cinerulose A (Aclacinomycin A) ↓2nd: cineruloseのC3からプロトン除去[Tyr-378] L-aculose (Aclacinomycin Y) AknOxの異なる2つの反応が同じactive siteで触媒される。 この反応はFADの還元を伴う。
- schA27 (Sch475_00480, AJ628018 64954-64202, -): putative IclR family transcriptional regulator. 4.1 transcriptional regulator
  PMID 17085966: Angucyclines Sch 47554 and Sch 47555 from Streptomyces sp. SCC-2136: cloning, sequencing, and characterization. (Mol Cells. , 2006) Curator's comment: angucyclines Sch 47554 and Sch 47555の生合成に関連したentire gene clusterの クローニング、シークエンス、配列解析からの特徴づけ。 SchA27(250aa): Transcriptional regulator S.coelicolorのtranscriptional regulatorに似ている。 Related Reference ACC P42968 PmId PMID 9334321: ( , ) Curator's comment: Blast 137th, id33%, 5e-25 B.subtilis_kipR(ycsO) HTH-type transcriptional regulator kipR(Kip operon repressor protein) repressor KipRとactivator TnrAによる発現調節をmutant作製してモニターしている。 kipR deletion mutantで転写は10倍以上になる。
- schA28 (Sch475_00490, AJ628018 65672-66589, +): putative oxidoreductase. 5.1 general function
  PMID 17085966: Angucyclines Sch 47554 and Sch 47555 from Streptomyces sp. SCC-2136: cloning, sequencing, and characterization. (Mol Cells. , 2006) Curator's comment: angucyclines Sch 47554 and Sch 47555の生合成に関連したentire gene clusterの クローニング、シークエンス、配列解析からの特徴づけ。 SchA28(202aa): 3-Oxoacyl carrier protein reductase 本文コメントなし。 Related Reference ACC P51831 PmId PMID 8759840: Bacillus subtilis acyl carrier protein is encoded in a cluster of lipid biosynthesis genes. (J Bacteriol. , 1996) Curator's comment: 361st, id39%, 8e-37 B.subtilis_fabG 3-oxoacyl-[acyl-carrier-protein] reductase FabG(EC 1.1.1.100) E. coli_fabD mutantを利用して、B.subtilisのfatty acid biosynthetic gene(plsX, fabD, fabG, acpP)をクローニング。
- schA29 (Sch475_00500, AJ628018 66593-67477, +): hypothetical protein. 5.4 hypothetical protein
  note: schA29
  PMID 17085966: Angucyclines Sch 47554 and Sch 47555 from Streptomyces sp. SCC-2136: cloning, sequencing, and characterization. (Mol Cells. , 2006) Curator's comment: angucyclines Sch 47554 and Sch 47555の生合成に関連したentire gene clusterの クローニング、シークエンス、配列解析からの特徴づけ。 SchA29(294aa): Hypothetical protein 本文コメントなし。
- schA30 (Sch475_00510, AJ628018 67521-69065, +): putative carboxylic acid--CoA ligase putative acyl-CoA synthetase. 5.1 general function; EC 6.2.1.-
  PMID 17085966: Angucyclines Sch 47554 and Sch 47555 from Streptomyces sp. SCC-2136: cloning, sequencing, and characterization. (Mol Cells. , 2006) Curator's comment: angucyclines Sch 47554 and Sch 47555の生合成に関連したentire gene clusterの クローニング、シークエンス、配列解析からの特徴づけ。 schA30はtableにも本文にも記載なし。 同定された55ORFsのうち、tableにあるのは50. Related Reference ACC Q9EY88 PmId PMID 11152072: Identification of Amycolatopsis sp. strain HR167 genes, involved in the bioconversion of ferulic acid to vanillin. (Appl Microbiol Biotechnol. , 2000) Curator's comment: Blast 5th, id61%, 1e-172 Amycolatopsis sp. HR167_fcs Feruloyl-CoA synthetase Amycolatopsis sp. strain HR167からech (encoding enoyl-CoA hydratase/aldolase), fcs (encoding an unusual feruloyl-CoA synthetase)を含む4 kb断片をクローニングしてシークエンス。 この断片をE. coliに導入するとferulic acid → vanillinへ変換できるようになり、feruloyl-CoA synthetase活性、enoyl-CoA hydratase/aldolase活性が検出された。
- schA31 (Sch475_00520, AJ628018 70409-69585, -): putative regulatory protein. 4.1 transcriptional regulator
  PMID 17085966: Angucyclines Sch 47554 and Sch 47555 from Streptomyces sp. SCC-2136: cloning, sequencing, and characterization. (Mol Cells. , 2006) Curator's comment: angucyclines Sch 47554 and Sch 47555の生合成に関連したentire gene clusterの クローニング、シークエンス、配列解析からの特徴づけ。 schA31はtableにも本文にも記載なし。 同定された55ORFsのうち、tableにあるのは50. Related Reference ACC P76086 PmId PMID 9748275: ( , ) Curator's comment: Blast 76th, id31%, 4e-20 E.coli_paaX(ydbY) Phenylacetic acid degradation operon negative regulatory protein paaX paaZABCDEFGHIJKオペロンの転写制御について解析を行った論文。 このオペロンのPzとPaという2つのプロモーターにlacZを連結し、PaaXの抑制を調べた。 その結果、PaaXはPaのほうが結合能力が21倍高いが、両者を抑制することがわかった。